spinosad
Drosophila melanogaster, Comparative Toxicogenomics Database, MeSH C415329

Interactions in context:
- NACHRALPHA6 gene mutant form results in decreased susceptibility to spinosad (PMID 19944756)
